A human gene variant entry

[Variations]
* translocation t(10;14)(q24;q11)
* translocation t(7;10)(q35;q24)

[Networks]
* Transcription (cancer) (nt06240)

[Diseases]
* T-cell acute lymphoblastic leukemia (H00002)

The variant described above: TLX1 rearrangemnet
KEGG variant 3195v1, Homo sapiens
Type: 
Gene: TLX1  T-cell leukemia homeobox protein 1 isoform 1

[References]
* Riz I et al. Role of TLX1 in T-cell acute lymphoblastic leukaemia pathogenesis. Br J Haematol 145:140-3 (2009) doi:10.1111/j.1365-2141.2008.07556.x
* Larmonie NS et al. Breakpoint sites disclose the role of the V(D)J recombination machinery in the formation of T-cell receptor (TCR) and non-TCR associated aberrations in T-cell acute lymphoblastic leukemia. Haematologica 98:1173-84 (2013) doi:10.3324/haematol.2012.082156
* De Keersmaecker K and Ferrando AA. TLX1-induced T-cell acute lymphoblastic leukemia. Clin Cancer Res 17:6381-6 (2011) doi:10.1158/1078-0432.CCR-10-3037
